Karwinaphthol B
KEGG compound C09942

[Properties]
Formula: C17H20O4
Exact mass: 288.1362
Mol weight: 288.34

[Cross-references]
CAS: 98891-35-1
PubChem: 12128
KNApSAcK: C00002998
NIKKAJI: J2.771.393I
